2 reactions in ModelSEED biochemistry, ordered through shared intermediates.

1. unnamed reaction (rxn47265): H2O + 2-phenylethyl beta-D-glucopyranoside <=> D-Glucose + 2-phenylethanol. dG'0 -1.7 +/- 0.4 kcal/mol (eQuilibrator)
2. phenylethanol glucosyltransferase (rxn48549): UDP-glucose + 2-phenylethanol <=> UDP + H+ + 2-phenylethyl beta-D-glucopyranoside. dG'0 -3.0 +/- 0.6 kcal/mol (eQuilibrator)

These steps belong to the MetaCyc pathway phenylethanol glycoconjugate biosynthesis.
Classes: Aromatic Compound Biosynthesis; Secondary Metabolite Biosynthesis